Organism: Burkholderia lata (strain ATCC 17760 / DSM 23089 / LMG 22485 / NCIMB 9086 / R18194 / 383)

Sub-pathway: CoA from (R)-pantothenate
Step 1 of 5: Type III pantothenate kinase, gene coaX (Bcep18194_A6248), UniProt Q39CH4, EC 2.7.1.33
  (R)-pantothenate + ATP = (R)-4'-phosphopantothenate + ADP + H(+) [RHEA:16373]
  Cofactors: NH4(+), K(+)
  Location: Cytoplasm
  Function: Catalyzes the phosphorylation of pantothenate (Pan), the first step in CoA biosynthesis.
  Evidence for the pathway: by sequence model
Step 4 of 5: Phosphopantetheine adenylyltransferase, gene coaD (Bcep18194_A6137), UniProt Q39CT5, EC 2.7.7.3
  (R)-4'-phosphopantetheine + ATP + H(+) = 3'-dephospho-CoA + diphosphate [RHEA:19801]
  Cofactors: Mg(2+)
  Location: Cytoplasm
  Function: Reversibly transfers an adenylyl group from ATP to 4'-phosphopantetheine, yielding dephospho-CoA (dPCoA) and pyrophosphate.
  Evidence for the pathway: by sequence model
Step 5 of 5: Dephospho-CoA kinase, gene coaE (Bcep18194_A3660), UniProt Q39JV5, EC 2.7.1.24
  3'-dephospho-CoA + ATP = ADP + CoA + H(+) [RHEA:18245]
  Location: Cytoplasm
  Evidence for the pathway: by sequence model

Pathway: coenzyme A biosynthesis (cofactor biosynthesis) in Burkholderia lata (strain ATCC 17760 / DSM 23089 / LMG 22485 / NCIMB 9086 / R18194 / 383).
